Curated chemical-gene interactions, Comparative Toxicogenomics Database (part 6 of 6)
Organism: Homo sapiens

- the compound results in decreased lymphocyte activation, in B-Lymphocytes (PMID 19005412)
- [TGFB1 protein modified form co-treated with the compound] results in decreased lymphocyte activation, in Th17 Cells (PMID 20844194)
- the compound results in increased lysosomal lumen acidification, in MCF-7 Cells (PMID 34523043)
- the compound results in increased lysosomal protein catabolic process, in Hep G2 Cells, Lysosomes (PMID 35182693)
- the compound inhibits the reaction [sodium arsenite results in decreased lysosome], in Lung, Bronchi, Epithelial Cells, Cell Line (PMID 38574842)
- the compound affects maintenance of protein location in nucleus, in Urinary Bladder, Cell Line, Tumor (PMID 36214828)
- [the compound affects maintenance of protein location in nucleus] which results in decreased expression of KLF2 protein, in Urinary Bladder, Cell Line, Tumor (PMID 36214828)
- the compound results in decreased mitochondrion organization, in Urinary Bladder, Cell Line, Tumor, Mitochondria (PMID 36214828)
- [the compound results in decreased mitochondrion organization] which affects the localization of TOMM20 protein, in Urinary Bladder, Cell Line, Tumor, Mitochondria (PMID 36214828)
- [the compound results in increased expression of CLUH protein] which results in increased mitophagy, in Urinary Bladder, Cell Line, Tumor, Mitochondria (PMID 36214828)
- the compound promotes the reaction [2,4,4'-trichlorobiphenyl results in increased negative regulation of autophagosome maturation], in Hepatocytes, Cell Line (PMID 29518472)
- the compound promotes the reaction [[2,4,4'-trichlorobiphenyl results in increased negative regulation of autophagosome maturation] which results in decreased degradation of SQSTM1 protein], in Hepatocytes, Cell Line (PMID 29518472)
- PML protein inhibits the reaction [the compound results in increased negative regulation of cell population proliferation], in Cell Line, Tumor (PMID 23440206)
- [the compound co-treated with enzalutamide] results in increased negative regulation of cell population proliferation, in Mammary Glands, Human, Cell Line, Tumor (PMID 27255535)
- the compound inhibits the reaction [Chloroquine results in increased negative regulation of cell population proliferation], in Urinary Bladder, Cell Line, Tumor (PMID 34278709)
- the compound inhibits the reaction [Colistin results in increased negative regulation of cell population proliferation], in A549 Cells (PMID 35378205)
- the compound inhibits the reaction [Curcumin results in increased negative regulation of cell population proliferation], in A549 Cells (PMID 36640941)
- the compound inhibits the reaction [Hydroxychloroquine results in increased negative regulation of cell population proliferation], in Urinary Bladder, Cell Line, Tumor (PMID 34278709)
- the compound promotes the reaction [2,4,4'-trichlorobiphenyl results in increased negative regulation of cell population proliferation], in Hepatocytes, Cell Line (PMID 29518472)
- the compound promotes the reaction [2,5,2',5'-tetrachlorobiphenyl results in increased negative regulation of cell population proliferation], in Hepatocytes, Cell Line (PMID 29518472)
- the compound results in increased negative regulation of cell population proliferation, in Cell Line, Tumor (PMID 23440206)
- the compound results in increased negative regulation of cell population proliferation, in Liver, Epithelial Cells, Cell Line (PMID 29110394)
- the compound results in increased negative regulation of cell population proliferation, in Mammary Glands, Human, Cell Line, Tumor (PMID 27255535)
- [LAT2 protein results in increased susceptibility to the compound] which results in increased negative regulation of cellular pH reduction, in Myeloid Progenitor Cells, Cell Line, Tumor, Cytoplasmic Vesicles (PMID 32587277)
- the compound inhibits the reaction [Ethanol results in increased negative regulation of cortisol biosynthetic process], in Adrenal Cortex, Cell Line, Tumor (PMID 29524503)
- the compound inhibits the reaction [sodium arsenite results in increased negative regulation of glutathione biosynthetic process], in Lung, Bronchi, Epithelial Cells, Cell Line (PMID 38574842)
- the compound inhibits the reaction [Colistin results in increased negative regulation of mitochondrial membrane potential], in A549 Cells (PMID 35378205)
- [the compound co-treated with Arsenic Trioxide] results in increased negative regulation of mitotic cell cycle, in HL-60 Cells (PMID 25758096)
- [the compound co-treated with Arsenic Trioxide] results in increased negative regulation of mitotic cell cycle, in U937 Cells (PMID 25758096)
- the compound results in increased negative regulation of mitotic cell cycle, in HeLa Cells (PMID 26201060)
- the compound results in increased negative regulation of mitotic cell cycle, in HL-60 Cells (PMID 25758096)
- the compound results in increased negative regulation of mitotic cell cycle, in U937 Cells (PMID 25758096)
- the compound promotes the reaction [Bongkrekic Acid results in increased neutrophil extracellular trap], in Neutrophils (PMID 39730015)
- the compound inhibits the reaction [[Dexamethasone co-treated with ascorbate-2-phosphate co-treated with beta-glycerophosphoric acid] results in increased osteoblast differentiation], in Dental Pulp, Mesenchymal Stem Cells, Cells, Cultured (PMID 23111315)
- the compound inhibits the reaction [2,2'-azobis(2-amidinopropane) results in increased oxidative stress-induced premature senescence], in Skin, Melanocytes, Cell Line, Tumor (PMID 30555576)
- the compound inhibits the reaction [2,2'-azobis(2-amidinopropane) results in increased oxidative stress-induced premature senescence], in Skin, Keratinocytes, Cells, Cultured (PMID 30555576)
- the compound inhibits the reaction [[2,2'-azobis(2-amidinopropane) results in increased oxidative stress-induced premature senescence] which results in increased expression of GLB1 protein], in Skin, Melanocytes, Cell Line, Tumor (PMID 30555576)
- the compound inhibits the reaction [[2,2'-azobis(2-amidinopropane) results in increased oxidative stress-induced premature senescence] which results in increased expression of GLB1 protein], in Skin, Keratinocytes, Cells, Cultured (PMID 30555576)
- the compound inhibits the reaction [[2,2'-azobis(2-amidinopropane) results in increased oxidative stress-induced premature senescence] which results in increased siRNA-independent facultative heterochromatin formation], in Skin, Melanocytes, Cell Line, Tumor (PMID 30555576)
- Niacinamide inhibits the reaction [the compound results in decreased peptidyl-lysine acetylation], in Urinary Bladder, Cell Line, Tumor, Cytosol (PMID 36214828)
- Niacinamide inhibits the reaction [the compound results in decreased peptidyl-lysine acetylation], in Urinary Bladder, Cell Line, Tumor, Cell Nucleus (PMID 36214828)
- [the compound co-treated with bafilomycin A1] results in increased peptidyl-lysine acetylation, in Urinary Bladder, Cell Line, Tumor, Cell Nucleus (PMID 36214828)
- the compound promotes the reaction [bafilomycin A1 results in decreased peptidyl-lysine acetylation], in Urinary Bladder, Cell Line, Tumor, Cytosol (PMID 36214828)
- the compound results in decreased peptidyl-lysine acetylation, in Urinary Bladder, Cell Line, Tumor, Cytosol (PMID 36214828)
- the compound results in decreased peptidyl-lysine acetylation, in Urinary Bladder, Cell Line, Tumor, Cell Nucleus (PMID 36214828)
- the compound inhibits the reaction [A2M protein modified form results in increased phosphatidylcholine biosynthetic process], in Prostate, Cell Line, Tumor (PMID 25720493)
- the compound inhibits the reaction [INS protein results in increased phosphatidylcholine biosynthetic process], in Prostate, Cell Line, Tumor (PMID 25720493)
- the compound inhibits the reaction [TNF protein results in decreased plasma membrane organization], in Caco-2 Cells (PMID 31676321)
- the compound inhibits the reaction [Ketoglutaric Acids results in increased positive regulation of alkaline phosphatase activity], in Osteoblasts, Cell Line (PMID 31051157)
- [gardenoside co-treated with the compound] results in increased positive regulation of apoptotic process, in Cell Line, Tumor (PMID 37588187)
- the compound inhibits the reaction [Cadmium Chloride results in increased positive regulation of apoptotic process], in Bone Marrow, Epithelial Cells, Cell Line, Tumor (PMID 26046303)
- the compound inhibits the reaction [Colistin results in increased positive regulation of apoptotic process], in A549 Cells (PMID 35378205)
- the compound inhibits the reaction [VCP protein mutant form results in increased positive regulation of apoptotic process], in Myoblasts, Cells, Cultured (PMID 25884947)
- the compound promotes the reaction [2,4,4'-trichlorobiphenyl results in increased positive regulation of apoptotic process], in Hepatocytes, Cell Line (PMID 29518472)
- the compound promotes the reaction [2,5,2',5'-tetrachlorobiphenyl results in increased positive regulation of apoptotic process], in Hepatocytes, Cell Line (PMID 29518472)
- [the compound results in increased activity of PPP2CA protein] inhibits the reaction [Cadmium Chloride results in increased positive regulation of apoptotic process], in Bone Marrow, Epithelial Cells, Cell Line, Tumor (PMID 26046303)
- Curcumin inhibits the reaction [the compound results in increased positive regulation of autophagosome assembly], in A549 Cells (PMID 36640941)
- the compound promotes the reaction [2,4,4'-trichlorobiphenyl results in increased positive regulation of autophagosome assembly], in Hepatocytes, Cell Line (PMID 29518472)
- the compound promotes the reaction [2,5,2',5'-tetrachlorobiphenyl results in increased positive regulation of autophagosome assembly], in Hepatocytes, Cell Line (PMID 29518472)
- the compound promotes the reaction [Caffeine results in increased positive regulation of autophagosome assembly], in Skin, Melanocytes, Cell Line, Tumor (PMID 30555576)
- the compound results in increased positive regulation of autophagosome assembly, in Myeloid Progenitor Cells, Cell Line, Tumor (PMID 28130038)
- the compound results in increased positive regulation of autophagosome assembly, in A549 Cells (PMID 33146789, 36640941)
- Ammonium Chloride promotes the reaction [the compound results in increased positive regulation of autophagy], in Lymphocytes, Cell Line, Tumor (PMID 25446377)
- the compound inhibits the reaction [2,4-Dinitrophenol results in increased positive regulation of autophagy], in Colon, Epithelial Cells, Cell Line, Tumor (PMID 28450277)
- the compound results in increased positive regulation of autophagy, in Myeloid Progenitor Cells, Cell Line, Tumor (PMID 25576684, 28130038, 33070465)
- the compound results in increased positive regulation of autophagy, in U937 Cells (PMID 25446377)
- the compound results in increased positive regulation of autophagy, in Lymphocytes, Cell Line, Tumor (PMID 25446377)
- the compound results in increased positive regulation of autophagy, in Colon, Epithelial Cells, Cell Line, Tumor (PMID 28450277)
- the compound results in increased positive regulation of autophagy, in Hep G2 Cells (PMID 34842334)
- [the compound results in increased positive regulation of autophagy] which results in increased degradation of SQSTM1 protein, in Hep G2 Cells (PMID 34842334)
- [Curcumin analog co-treated with the compound] inhibits the reaction [Oxygen deficiency results in increased positive regulation of blood vessel endothelial cell migration], in Human Umbilical Vein Endothelial Cells (PMID 20554536)
- the compound inhibits the reaction [puerarin inhibits the reaction [1-Methyl-4-phenylpyridinium results in increased positive regulation of cell death]], in Neural Stem Cells, Cell Line, Tumor (PMID 27796870)
- the compound inhibits the reaction [rebamipide inhibits the reaction [Fluorouracil results in increased positive regulation of cell death]], in Mouth, Keratinocytes, Cells, Cultured (PMID 29054700)
- the compound results in increased positive regulation of cell death, in Retinal Pigment Epithelium, Cell Line (PMID 24386346)
- 2-(4-morpholinyl)-8-phenyl-4H-1-benzopyran-4-one promotes the reaction [the compound results in decreased positive regulation of cell population proliferation], in MCF-7 Cells (PMID 23255002)
- Arsenic Trioxide promotes the reaction [the compound results in decreased positive regulation of cell population proliferation], in MCF-7 Cells (PMID 23255002)
- cotylenin A analog promotes the reaction [the compound results in decreased positive regulation of cell population proliferation], in MCF-7 Cells (PMID 23255002)
- cotylenin A promotes the reaction [the compound results in decreased positive regulation of cell population proliferation], in MCF-7 Cells (PMID 23255002)
- cotylenin A promotes the reaction [the compound results in decreased positive regulation of cell population proliferation], in Lung, Cell Line, Tumor (PMID 23255002)
- the compound promotes the reaction [cotylenin A analog results in decreased positive regulation of cell population proliferation], in MCF-7 Cells (PMID 23255002)
- the compound results in decreased positive regulation of cell population proliferation, in MCF-7 Cells (PMID 23255002)
- the compound results in decreased positive regulation of cell population proliferation, in Lung, Cell Line, Tumor (PMID 23255002)
- tanespimycin promotes the reaction [the compound results in decreased positive regulation of cell population proliferation], in MCF-7 Cells (PMID 23255002)
- the compound inhibits the reaction [lead acetate results in increased positive regulation of cholesterol import], in Hep G2 Cells (PMID 34842334)
- the compound inhibits the reaction [[lead acetate results in increased positive regulation of cholesterol import] which results in increased abundance of Cholesterol], in Hep G2 Cells (PMID 34842334)
- the compound inhibits the reaction [nickel monoxide results in increased positive regulation of collagen biosynthetic process], in A549 Cells (PMID 34608745)
- the compound inhibits the reaction [SIRT3 protein promotes the reaction [erastin results in increased positive regulation of lipid catabolic process]], in HCT116 Cells (PMID 39291655)
- the compound inhibits the reaction [SIRT3 protein promotes the reaction [RSL3 compound results in increased positive regulation of lipid catabolic process]], in HCT116 Cells (PMID 39291655)
- the compound inhibits the reaction [sodium arsenite results in increased positive regulation of lipid catabolic process], in Lung, Bronchi, Epithelial Cells, Cell Line (PMID 38574842)
- the compound inhibits the reaction [sulforaphane results in increased positive regulation of lipid catabolic process], in HCT116 Cells (PMID 39291655)
- the compound inhibits the reaction [Ketoglutaric Acids results in increased positive regulation of osteoblast differentiation], in Osteoblasts, Cell Line (PMID 31051157)
- [AICA ribonucleotide co-treated with the compound] results in increased positive regulation of protein export from nucleus, in Myeloid Progenitor Cells, Cell Line, Tumor (PMID 33070465)
- [[AICA ribonucleotide co-treated with the compound] results in increased positive regulation of protein export from nucleus] which affects the localization of ABL1 protein mutant form, in Myeloid Progenitor Cells, Cell Line, Tumor (PMID 33070465)
- the compound results in increased positive regulation of protein export from nucleus, in Myeloid Progenitor Cells, Cell Line, Tumor (PMID 33070465)
- [the compound results in increased positive regulation of protein export from nucleus] which affects the localization of ABL1 protein mutant form, in Myeloid Progenitor Cells, Cell Line, Tumor (PMID 33070465)
- [the compound results in increased positive regulation of protein export from nucleus] which affects the localization of XPO1 protein, in Myeloid Progenitor Cells, Cell Line, Tumor (PMID 33070465)
- the compound results in increased positive regulation of protein targeting to vacuole involved in autophagy, in Astrocytes, Cell Line, Tumor (PMID 28182653)
- [the compound results in increased positive regulation of protein targeting to vacuole involved in autophagy] which affects the localization of APOD protein, in Astrocytes, Cell Line, Tumor (PMID 28182653)
- the compound inhibits the reaction [Galactose results in increased positive regulation of reactive oxygen species biosynthetic process], in Lens, Crystalline, Epithelium, Cell Line (PMID 29426000)
- the compound inhibits the reaction [SIRT3 protein promotes the reaction [erastin results in increased positive regulation of reactive oxygen species biosynthetic process]], in HCT116 Cells (PMID 39291655)
- the compound inhibits the reaction [SIRT3 protein promotes the reaction [RSL3 compound results in increased positive regulation of reactive oxygen species biosynthetic process]], in HCT116 Cells (PMID 39291655)
- the compound inhibits the reaction [sulforaphane results in increased positive regulation of reactive oxygen species biosynthetic process], in HCT116 Cells (PMID 39291655)
- the compound promotes the reaction [2,4,4'-trichlorobiphenyl results in increased positive regulation of reactive oxygen species biosynthetic process], in Hepatocytes, Cell Line (PMID 29518472)
- the compound promotes the reaction [2,5,2',5'-tetrachlorobiphenyl results in increased positive regulation of reactive oxygen species biosynthetic process], in Hepatocytes, Cell Line (PMID 29518472)
- the compound inhibits the reaction [2,4,4'-trichlorobiphenyl results in increased positive regulation of superoxide dismutase activity], in Hepatocytes, Cell Line (PMID 29518472)
- the compound inhibits the reaction [2,5,2',5'-tetrachlorobiphenyl results in increased positive regulation of superoxide dismutase activity], in Hepatocytes, Cell Line (PMID 29518472)
- LARP1 protein promotes the reaction [the compound results in decreased positive regulation of translation], in HEK293 Cells (PMID 25940091)
- the compound results in decreased positive regulation of translation, in HEK293 Cells (PMID 25940091)
- the compound inhibits the reaction [Palmitic Acid results in increased positive regulation of triglyceride biosynthetic process], in Hep G2 Cells (PMID 27133527)
- the compound inhibits the reaction [Serotonin results in increased positive regulation of triglyceride biosynthetic process], in Hep G2 Cells (PMID 27133527)
- the compound promotes the reaction [Dexamethasone results in increased protein lipidation], in Hepatocytes, Cell Line (PMID 33359579)
- the compound results in increased protein lipidation, in Liver, Cell Line, Tumor (PMID 21858812)
- the compound results in increased protein lipidation, in Neurons, Cell Line, Tumor (PMID 32430275)
- the compound results in increased protein lipidation, in Bronchi, Epithelial Cells, Cell Line (PMID 32645460)
- the compound promotes the reaction [hydroquinone results in increased protein lipidation involved in autophagosome assembly], in Lymphoid Progenitor Cells, Cell Line (PMID 28263894)
- the compound promotes the reaction [lead acetate results in increased protein lipidation involved in autophagosome assembly], in Hep G2 Cells (PMID 34842334)
- the compound results in increased protein lipidation involved in autophagosome assembly, in Lymphoid Progenitor Cells, Cell Line (PMID 28263894)
- the compound results in increased protein lipidation involved in autophagosome assembly, in Hep G2 Cells (PMID 34842334)
- the compound inhibits the reaction [2,2'-azobis(2-amidinopropane) results in increased protein oxidation], in Skin, Melanocytes, Cell Line, Tumor (PMID 30555576)
- the compound inhibits the reaction [honokiol results in increased protein ubiquitination], in Granulocyte Precursor Cells, Cell Line, Tumor (PMID 33550458)
- the compound inhibits the reaction [chromium hexavalent ion results in increased reactive oxygen species biosynthetic process], in Kidney Tubules, Proximal, Epithelial Cells, Cell Line (PMID 30236763)
- [Cyclosporine co-treated with the compound] results in increased regulation of blood pressure, in Cardiovascular System (PMID 12394605)
- [the compound results in decreased activity of [MTOR protein binds to RPTOR protein binds to MLST8 protein]] which results in decreased regulation of cell size, in Fibroblasts, Cells, Cultured (PMID 19505958)
- the compound affects regulation of DNA-templated transcription, in Bone and Bones, Cell Line, Tumor (PMID 35483669)
- [7-hydroxystaurosporine co-treated with the compound] results in decreased regulation of mitochondrial membrane potential, in U937 Cells (PMID 15767555)
- dorsomorphin promotes the reaction [the compound affects regulation of mitochondrial membrane potential], in U937 Cells, Mitochondria (PMID 31900833)
- pyrazolanthrone inhibits the reaction [[the compound co-treated with 7-hydroxystaurosporine] results in decreased regulation of mitochondrial membrane potential], in U937 Cells (PMID 15767555)
- the compound affects regulation of mitochondrial membrane potential, in U937 Cells, Mitochondria (PMID 31900833)
- the compound inhibits the reaction [Acrolein affects regulation of mitochondrial membrane potential], in Human Umbilical Vein Endothelial Cells (PMID 30205151)
- the compound inhibits the reaction [Ethanol results in decreased regulation of mitochondrial membrane potential], in U937 Cells (PMID 21410490)
- the compound inhibits the reaction [Ethanol results in decreased regulation of mitochondrial membrane potential], in Jurkat Cells (PMID 21410490)
- the compound promotes the reaction [dorsomorphin affects regulation of mitochondrial membrane potential], in U937 Cells, Mitochondria (PMID 31900833)
- the compound results in decreased regulation of mitochondrial membrane potential, in Lymphocytes (PMID 11602639)
- the compound results in decreased regulation of mitochondrial membrane potential, in Lymphocytes, Tumor Cells, Cultured (PMID 15878982)
- the compound results in increased response to antineoplastic agent, in Myeloid Progenitor Cells, Cell Line, Tumor (PMID 33070465)
- [the compound results in increased response to antineoplastic agent] which results in increased susceptibility to Dasatinib, in Myeloid Progenitor Cells, Cell Line, Tumor (PMID 33070465)
- [the compound results in increased response to antineoplastic agent] which results in increased susceptibility to Imatinib Mesylate, in Myeloid Progenitor Cells, Cell Line, Tumor (PMID 33070465)
- [the compound results in increased response to antineoplastic agent] which results in increased susceptibility to nilotinib, in Myeloid Progenitor Cells, Cell Line, Tumor (PMID 33070465)
- Aspirin inhibits the reaction [the compound results in increased response to oxidative stress], in Umbilical Veins, Endothelial Cells, Cells, Cultured (PMID 19520256)
- Cilostazol inhibits the reaction [the compound results in increased response to oxidative stress], in Umbilical Veins, Endothelial Cells, Cells, Cultured (PMID 19520256)
- the compound results in increased response to oxidative stress, in Umbilical Veins, Endothelial Cells, Cells, Cultured (PMID 19520256)
- the compound inhibits the reaction [lead acetate results in increased sequestering of triglyceride], in Hep G2 Cells (PMID 34842334)
- the compound inhibits the reaction [[lead acetate results in increased sequestering of triglyceride] which results in increased abundance of Triglycerides], in Hep G2 Cells (PMID 34842334)
- the compound results in decreased spermatogenesis, in Testis (PMID 17845575)
- the compound inhibits the reaction [sodium arsenite results in increased stress granule assembly], in Fibroblasts, Cells, Cultured (PMID 39536963)
- the compound inhibits the reaction [sodium arsenite results in increased stress granule assembly], in Induced Pluripotent Stem Cells, Motor Neurons, Cells, Cultured (PMID 39536963)
- Hydroxychloroquine inhibits the reaction [the compound inhibits the reaction [Galactose results in increased stress-induced premature senescence]], in Lens, Crystalline, Epithelium, Cell Line (PMID 29426000)
- the compound inhibits the reaction [Galactose results in increased stress-induced premature senescence], in Lens, Crystalline, Epithelium, Cell Line (PMID 29426000)
- the compound inhibits the reaction [A2M protein modified form results in increased triglyceride biosynthetic process], in Prostate, Cell Line, Tumor (PMID 25720493)
- the compound inhibits the reaction [INS protein results in increased triglyceride biosynthetic process], in Prostate, Cell Line, Tumor (PMID 25720493)
- the compound inhibits the reaction [[1,3-dichloro-2-propanol affects triglyceride metabolic process] which results in increased abundance of Triglycerides], in Hep G2 Cells (PMID 33581215)
- [Acetylcholine co-treated with the compound] results in increased vasoconstriction, in Coronary Vessels (PMID 17251671)
- [bafilomycin A1 co-treated with the compound] results in decreased wound healing, spreading of cells, in Urinary Bladder, Cell Line, Tumor (PMID 36214828)
- Niacinamide inhibits the reaction [the compound results in decreased wound healing, spreading of cells], in Urinary Bladder, Cell Line, Tumor (PMID 36214828)
- the compound results in decreased wound healing, spreading of cells, in Urinary Bladder, Cell Line, Tumor (PMID 36214828)
- the compound inhibits the reaction [Zinc Oxide results in decreased zinc ion homeostasis], in Brain, Organoids (PMID 34766255)
- the compound inhibits the reaction [[Zinc Oxide results in decreased zinc ion homeostasis] which results in increased abundance of Zinc], in Brain, Organoids (PMID 34766255)

Compound: Sirolimus (MeSH D020123)
